3'-phosphoadenylyl-sulfate:desulfo-p-hydroxybenzylglucosinolate sulfotransferase
KEGG reaction R08662

Equation
p-Hydroxybenzyldesulphoglucosinolate + 3'-Phosphoadenylyl sulfate <=> Sinalbin + Adenosine 3',5'-bisphosphate

Compounds
3'-Phosphoadenylyl sulfate (C00053, C10H15N5O13P2S)
Adenosine 3',5'-bisphosphate (C00054, C10H15N5O10P2)
Sinalbin (C08426, C14H19NO10S2)
p-Hydroxybenzyldesulphoglucosinolate (C17240, C14H19NO7S)

Substrate-product pairs
3'-Phosphoadenylyl sulfate / Adenosine 3',5'-bisphosphate (RC00007)
Sinalbin / p-Hydroxybenzyldesulphoglucosinolate (RC00883)

Pathways
Glucosinolate biosynthesis (map00966)
Biosynthesis of secondary metabolites (map01110)
2-Oxocarboxylic acid metabolism (map01210)

Enzymes
(EC 2.8.2.-)

Orthologs
aromatic desulfoglucosinolate sulfotransferase (ST5A, SOT16, K11821): Arabidopsis SOT16
